Flagellum

Functional roles, each with the reactions it catalyses.

RNA polymerase sigma factor RpoD
  rxn13784: (nothing) <=> RNA transcription

Class: Motility and Chemotaxis > Flagellar motility in Prokaryota